Organism: Saccharomyces cerevisiae S288C
EC: 1.2.1.4
Location: Cytoplasm
General function: Involved in oxidoreductase activity
Specific function: An aldehyde + NAD(+) + H(2)O = an acid + NADH

Reactions:
Acetaldehyde + NAD + Coenzyme A => NADH + hydron + Acetyl-CoA
NADP + Acetaldehyde + water => Acetic acid + NADPH + hydron
Indoleacetaldehyde + NADP + water => NADPH + hydron + indole-3-acetate

Pathways:
Fatty acid metabolism (PW002460); Pyruvate metabolism (PW002447); Tryptophan metabolism (PW002442); beta-Alanine metabolism (PW002381); threonine metabolism (PW002401); Arginine and proline metabolism (ec00330); Fatty acid metabolism (ec00071); Glycerolipid metabolism (ec00561); Glycolysis / Gluconeogenesis (ec00010); Histidine metabolism (ec00340)

Metabolites:
Acetaldehyde; Coenzyme A; Acetic acid; NAD; NADH; Acetyl-CoA; Indoleacetaldehyde; NADPH; NADP; indole-3-acetate; hydron; water

Gene Ontology:
Function: catalytic activity; oxidoreductase activity
Process: metabolic process; oxidation reduction

References:
PMID 9473035, PMID 9169875, PMID 9038161, PMID 9392076, PMID 14562106, PMID 12872131, PMID 17287358, PMID 18407956

Protein: Magnesium-activated aldehyde dehydrogenase, cytosolic (ALD6, YPL061W, UniProt P54115); also called Mg(2+)-activated acetaldehyde dehydrogenase, Mg(2+)-ACDH